Reactions and enzymes of one metabolic pathway
1. ethanol + ubiquinone = acetaldehyde + ubiquinol
   enzyme: alcohol dehydrogenase (quinone) (EC 1.1.5.5)
   note: natural substrates
   ids: MetaCyc RXN-11039; BRENDA BR49059
2. long-chain fatty acyl-CoA + ethanol = long-chain acyl ethyl ester + coenzyme A
   enzyme: long-chain-alcohol O-fatty-acyltransferase (EC 2.3.1.75) [Homo sapiens AWAT1, AWAT2; Mus musculus Awat1, Awat2; Arabidopsis thaliana AT1, AT2, AT3, AT4, AT5, AT6, AT7, At1g34520, At1g34500, At1g34490, At5g51420, WSD10]
   note: natural substrates, generic
   ids: MetaCyc RXN-12639
3. ATP + a long-chain fatty acid + CoA = AMP + diphosphate + a long-chain fatty acyl-CoA
   enzyme: 4-coumarate-CoA ligase (EC 6.2.1.12) [Arabidopsis thaliana 4CL1, 4CL2, 4CL3, 4CL4, 4CLL1, 4CLL2, 4CLL3, 4CLL6, 4CLL8]; long-chain-fatty-acid-CoA ligase (EC 6.2.1.3) [Homo sapiens ACSBG1, ACSBG2, ACSL1, ACSL3, ACSL4, ACSL5, ACSL6, SLC27A1, SLC27A2, SLC27A3, SLC27A4, SLC27A5; Mus musculus Acsbg1, Acsbg2, Acsl1, Acsl3, Acsl4, Acsl5, Acsl6, Slc27a1, Slc27a2, Slc27a3, Slc27a4, Slc27a5; Saccharomyces cerevisiae S288C FAA1, FAA2, FAA3, FAA4; Escherichia coli K-12 fadD; Arabidopsis thaliana LACS1, LACS2, LACS3, LACS4, LACS5, LACS6, LACS7, LACS8, LACS9; Bacillus subtilis subsp. subtilis str. 168 lcfA, lcfB]; phenylacetate-CoA ligase (EC 6.2.1.30) [Escherichia coli K-12 paaK]; OPC-8:CoA ligase (EC 6.2.1.B3); firefly luciferase (EC 1.13.12.7)
   note: general reaction; natural substrates
   ids: KEGG R00390,R01280; MetaCyc RXN-16380,RXN-7904,RXN-9623; SABIO-RK 10953,1496; BRENDA BR82,BS287
4. pyruvic acid = acetaldehyde + CO2
   enzyme: pyruvate decarboxylase (EC 4.1.1.1) [Arabidopsis thaliana PDC1, PDC2, PDC3, PDC4]; benzoylformate decarboxylase (EC 4.1.1.7); branched-chain-2-oxoacid decarboxylase (EC 4.1.1.72) [Saccharomyces cerevisiae S288C ARO10, PDC1, PDC5, PDC6, THI3]; indolepyruvate decarboxylase (EC 4.1.1.74) [Saccharomyces cerevisiae S288C ARO10, PDC1, PDC5, PDC6]; phosphonopyruvate decarboxylase (EC 4.1.1.82)
   note: TPP-dependent enzymatic reaction (see R00014+R00755); natural substrates
   ids: KEGG R00224; MetaCyc RXN-6161; SABIO-RK 596; BRENDA BS1601
Gene names in square brackets are Swiss-Prot proteins with that EC number.

Pathway: long chain fatty acid ester synthesis (engineered) (MetaCyc pathway; reactions matched in BKMS-react)